# HrcA regulon

Organism: Mycobacterium vanbaalenii PYR-1
Source: RegPrecise 3
Regulator type: Transcription factor
Regulation mode: repressor
Size: 5 genes in 4 operons
Method: comparative genomics reconstruction; positions are relative to the first gene's start codon

Regulated operons:
- hsp18. Site: CTGGCACTCTCACAGCTCGAGTGCTAA at -99 (score 6.7). Genes: hsp18 (Mvan_4943): Small heat shock protein 18.
- groS-groL. Site: CTAGCACTCTCGTGTATAGAGTGCTAG at -131 (score 7). Genes: groS (Mvan_1494): Heat shock protein 60 family co-chaperone GroES; groL (Mvan_1495): Heat shock protein 60 family chaperone GroEL.
- COG2331. Site: CTAGCACTTGACCCGGTAGAGTGCTAA at -54 (score 6.8). Genes: COG2331 (Mvan_4835): Conserved hypothetical protein.
- groL2. Sites: CTTGCACTCGCCCAGGTCGAGTGCTAA at -175 (score 6.9); TTGGCACTCGCGACCAGTGAGTGCTAG at -140 (score 6.6). Genes: groL2 (Mvan_0764): Heat shock protein 60 family chaperone GroEL.

Biological process: Heat shock response
Effector: Heat shock
Regulator family: HrcA
Regulator locus tag: Mvan_3837
Regulog: HrcA - Mycobacteriaceae
